# Tyrosine-protein kinase JAK1 (JAK1, UniProt P23458)

Organism: Homo sapiens
EC: 2.7.10.2

## Regulation
Epidermal growth factor receptor activates (+) Tyrosine-protein kinase JAK1
Tyrosine-protein kinase JAK1 activates (+) Signal transducer and activator of transcription 1-alpha/beta
Tyrosine-protein kinase JAK1 activates (+) Signal transducer and activator of transcription 3
[Phosphate:Tyrosine-protein kinase JAK1] activates (+) Signal transducer and activator of transcription 3
interleukin 10 receptor  activates (+) Tyrosine-protein kinase JAK1

## Function
Tyrosine kinase of the non-receptor type, involved in the IFN-alpha/beta/gamma signal pathway. Kinase partner for the interleukin (IL)-2 receptor